Causal activity model. Organism: Homo sapiens.

1. ubiquitin ligase complex scaffold activity, enabled by DDB1 [PMID 30111536]
   occurs in: nucleus (part of trophoblast cell) [PMID 30111536]
   part of: proteasome-mediated ubiquitin-dependent protein catabolic process (part of epigenetic programming in the zygotic pronuclei) [PMID 30111536]
   directly positively regulates (+) step 2 (DCAF13 ubiquitin-like ligase-substrate adaptor activity) [PMID 30111536]

2. ubiquitin-like ligase-substrate adaptor activity, enabled by DCAF13 [PMID 30111536]
   input: SUV39H1 [PMID 30111536]; SUV39H2 [PMID 30111536]
   occurs in: nucleolus (part of trophoblast cell) [PMID 30111536]
   part of: proteasome-mediated ubiquitin-dependent protein catabolic process (part of epigenetic programming in the zygotic pronuclei) [PMID 30111536]
   indirectly negatively regulates (-) step 4 (SUV39H1 histone H3K9 trimethyltransferase activity) [PMID 30111536]; step 3 (SUV39H2 histone H3K9 trimethyltransferase activity) [PMID 30111536]

3. histone H3K9 trimethyltransferase activity, enabled by SUV39H2 [PMID 10949293]
   occurs in: nucleus (part of trophoblast cell) [PMID 30111536]
   part of: epigenetic programming in the zygotic pronuclei [PMID 30111536]

4. histone H3K9 trimethyltransferase activity, enabled by SUV39H1 [PMID 10949293]
   occurs in: nucleus (part of trophoblast cell) [PMID 30111536]
   part of: epigenetic programming in the zygotic pronuclei [PMID 30111536]

Gene products: DCAF13, DDB1, SUV39H1, SUV39H2

Model: DCAF13 regulates chromatin reprogramming in the zygote through SUV39H1 and SUV39H2 degradation. (Human)